A compound

## Properties
  Formula: C10H16O
  Exact mass: 152.1201
  Mol weight: 152.23

## Classification
  Lipids > PR  Prenol lipids > PR01 Isoprenoids > PR0102 C10 isoprenoids (monoterpenes) > PR010209 Menthane monoterpenoids
  Phytochemical compounds > Terpenoids > Monoterpenoids (C10) > Cyclic monoterpenes

The compound described above: (-)-Pulegone
KEGG compound C17623

## Cross-references
  CAS: 3391-90-0
  PubChem: 96023967
  KNApSAcK: C00010946
  NIKKAJI: J598.239A
